Ligand: Il27+Ebi3
Organism: Mus musculus

Receptors in cell-cell communication lists:
Il27ra+Il6st: listed by CellChatDB v2; IL12 signalling; secreted signaling; PMID 25861977